YCS4 (SGD:S000004262)
GO-CAM causal activity model. Organism: Saccharomyces cerevisiae S288C.

Annotated activities:
- YCS4 acts in negative regulation of meiotic DNA double-strand break formation [mutant phenotype: PMID 25103240]
- YCS4 acts in silent mating-type cassette heterochromatin formation [mutant phenotype: PMID 11854418]
- YCS4 acts in mitotic chromosome condensation [mutant phenotype: PMID 11854418]
- YCS4 acts in synaptonemal complex assembly [mutant phenotype: PMID 14662740]
- YCS4 acts in mitotic sister chromatid segregation [mutant phenotype: PMID 11864994]
- YCS4 acts in meiotic chromosome condensation [mutant phenotype: PMID 14662740]
- YCS4 acts in rDNA chromatin condensation [mutant phenotype: PMID 31553911]
- YCS4 acts in meiotic chromosome separation [mutant phenotype: PMID 14662740]
- YCS4 acts in maintenance of rDNA [mutant phenotype: PMID 17203076]
- YCS4 acts in tRNA gene clustering [mutant phenotype: PMID 18708579]
- YCS4 acts in nucleophagy [mutant phenotype: PMID 31553911]
Other statements:
- YCS4 (contributes to chromatin binding) [genetic interaction: PMID 11864994]
- YCS4 (located in nucleolus) [direct assay: PMID 11854418]
- YCS4 (part of condensin complex) [direct assay: PMID 10811823]